lanosterol biosynthesis

Organisms with evidence: Arabidopsis thaliana
Source: PlantCyc 17.0

Reactions in order:
1. (3S)-2,3-epoxy-2,3-dihydrosqualene => lanosterol (EC 5.4.99.7; LANOSTEROL-SYNTHASE-RXN)
   enzyme: lanosterol synthase [Arabidopsis thaliana], encoded by LAS1 (AT3G45130)

Genes (1): LAS1

Identifier: PWY-6132
Pathway class: Sterol Biosynthesis
Part of: cholesterol biosynthesis I
Linked pathways: (3S)-2,3-epoxy-2,3-dihydrosqualene -> epoxysqualene biosynthesis
References: PMID 12519197, 14660793, 10802170, 17928701

Summary:
Summary from MetaCyc: Sterols are ubiquitous components of eukaryotes that play a key role in controlling fluidity and flexibility of their cell membranes. lanosterol is a tetracyclic triterpenoid, which is the compound from which all sterols are derived. Lanosterol is found in vertebrates and fungi, where it is an intermediate in the synthesis of cholesterol and ergosterol, respectively. In addition, lanosterol has been found in several prokaryotes, including the Myxococcales species Stigmatella aurantiaca [PMID 12519197] and Nannocystis exedens, Gemmata obscuriglobus [PMID 14660793], and Methylosphaera hansonii [PMID 10802170]. The enzyme that catalyzes the conversion of (3S)-2,3-epoxy-2,3-dihydrosqualene to lanosterol is lanosterol synthase, also known as 2,3-oxidosqualene-lanosterol cyclase. The polycyclization cascade of (3S)-2,3-epoxy-2,3-dihydrosqualene is one of the most complicated biochemical reactions catalyzed by a single protein. It leads to the formation of new carbon-carbon bonds with accurate regio- and stereochemical specificities [PMID 12120044, 16351060]. A prokaryotic enzyme has recently been cloned from Methylococcus capsulatus and expressed in Escherichia coli, confirming activity [PMID 17928701]. The enzymatic reaction proceeded in a regio- and stereospecific fashion identical to those from eukaryotic species, implying that the bacterial gene may have been acquired from ancient eukaryotes (along with the gene encoding squalene monooxygenase) through lateral gene transfer [PMID 17928701].
